Organism: Homo sapiens
Source: CellPhoneDB, flag

Members (13):
1. AMN, ANXA1, BAG6, ESR1, EZR, HHIP, LTB, MCAM, NSMF, P4HB, PLA2G2A, THBS1, TULP1

Category: peripheral